methylglyoxal degradation IV

Organism: Escherichia coli K-12 MG1655
Source: EcoCyc 27.1

Reaction steps:
1. methylglyoxal + NADPH + H+ => (S)-lactaldehyde + NADP+ (EC 1.1.1.283; 1.1.1.283-RXN)
   enzyme: methylglyoxal reductase (NADPH-dependent), gene not recorded (protein METHYLGLYREDUCT-MONOMER); activated by glutathione, 2-mercaptoethanol, L-dithiothreitol; inhibited by Zn2+, Co2+, p-chloromercuribenzoate, Cu2+, Ni2+; Km methylglyoxal 4000 µM, NADPH 1.7 µM; evidence: experimental. Note: The enzyme was purified from E. coli IFO 3806.
[L-lactaldehyde degradation (aerobic)]
2. H2O + NAD+ + (S)-lactaldehyde => 2 H+ + NADH + (S)-lactate (EC 1.2.1.22; LACTALDDEHYDROG-RXN)
   enzyme: lactaldehyde dehydrogenase, encoded by aldA (b1415); activated by a sulfhydryl group; inhibited by Cu2+, NADH, iodoacetate, (S)-lactaldehyde; Km (S)-lactaldehyde 40 µM, NAD+ 120 µM; evidence: experimental, PMID 4310089, 6345530, 3308886, 3275622
3. an electron-transfer-related quinone + (S)-lactate [in] => an electron-transfer-related quinol + pyruvate [in] (EC 1.1.5; L-LACTDEHYDROGFMN-RXN; location: inner membrane (sensu Gram-negative Bacteria))
   enzyme: L-lactate dehydrogenase, encoded by lldD (b3605); cofactors: FMN; activated by a phospholipid; inhibited by 2-hydroxy-3-butynoate; Km (S)-lactate 120 µM; evidence: experimental, PMID 4595205, 18473, 342518, 8407843. Note: In the presence of various phospholipids, the Km of the enzyme for L-lactate increases, but the vmax increases as well [PMID 342518].  The physiological electron acceptor appears to be unknown. Enzyme assays were performed using the non-physiological electron acceptor MTT (3-(4,5-dimethylthiazolyl-2)-2,5-diphenyltetrazolium bromide) [PMID 18473, 342518].

Genes (2): aldA, lldD

Identifier: PWY-5459
Pathway class: Methylglyoxal Detoxification
Part of: superpathway of methylglyoxal degradation
Sub-pathways: L-lactaldehyde degradation (aerobic)
Linked pathways: methylglyoxal -> methylglyoxal synthase -> L-threonine degradation III (to methylglyoxal); pyruvate -> pyruvate decarboxylation to acetyl CoA I
Evidence: experimental
References: PMID 2663129
